Regulated entity: GEMIN6
Type: protein
Organism: Homo sapiens
Identifier: Q8WXD5
Protein name: Gem-associated protein 6

Curated causal relations that act on it:
- FUS (RNA-binding protein FUS) up-regulates the activity of GEMIN6 by relocalization.
  Evidence (PMID 23022481; Homo sapiens, HeLa cell): Here, we report that FUS associates with the SMN complex, mediated by U1 snRNP and by direct interactions between FUS and SMN. The FUS IP and pulldown revealed that FUS also associates with components of the SMN complex, including SMN and Gemins 4 and 6  Remarkably, the number of SMN-stained nuclear bodies was dramatically reduced in the FUS knockdown cells